L-arginine biosynthesis IV (archaea) (MetaCyc pathway; reactions matched in BKMS-react)

- argininosuccinate synthase (EC 6.3.4.5) [Homo sapiens ASS1; Mus musculus Ass1; Saccharomyces cerevisiae S288C ARG1; Escherichia coli K-12 argG; Arabidopsis thaliana At4g24830; Bacillus subtilis subsp. subtilis str. 168 argG]: ATP + L-citrulline + L-aspartate = AMP + diphosphate + 2-(Nomega-L-arginino)succinate
   note: natural substrates
   ids: KEGG R01954; MetaCyc ARGSUCCINSYN-RXN; SABIO-RK 572; BRENDA BR142,BS408483
- carbamoyl-phosphate synthase (ammonia) (EC 6.3.4.16) [Homo sapiens CPS1, CAD; Mus musculus Cps1, Cad; Saccharomyces cerevisiae S288C CPA2, URA2; Escherichia coli K-12 carB; Arabidopsis thaliana CARB; Bacillus subtilis subsp. subtilis str. 168 pyrAB, carB]; carbamoyl-phosphate synthase (glutamine-hydrolysing) (EC 6.3.5.5) [Homo sapiens CAD; Mus musculus Cad; Saccharomyces cerevisiae S288C CPA1, CPA2, URA2; Escherichia coli K-12 carA, carB; Arabidopsis thaliana CARA, CARB; Bacillus subtilis subsp. subtilis str. 168 pyrAA, pyrAB, carA, carB]: 2 ATP + L-glutamine + hydrogencarbonate + H2O = 2 ADP + phosphate + L-glutamate + carbamoyl phosphate
   note: multi-step reaction (see R00256+R10948+R10949+R01395); natural substrates, multi-step reaction
   ids: KEGG R00575; MetaCyc CARBPSYN-RXN; SABIO-RK 203; BRENDA BR152
- [amino group carrier protein]-ornithine hydrolase (EC 3.5.1.132): [amino group carrier protein]-C-terminal-gamma-(L-ornithyl)-L-glutamate + H2O = [amino group carrier protein]-C-terminal-L-glutamate + L-ornithine
   note: natural substrates, protein
   ids: MetaCyc RXN-15004; BRENDA BR52906
- glutamate---[amino group carrier protein] ligase (EC 6.3.2.60): ATP + L-glutamate + an [amino-group carrier protein]-C-terminal-L-glutamate = ADP + phosphate + an [amino-group carrier protein]-C-terminal-gamma-(L-glutamyl)-L-glutamate
   note: natural substrates, protein
   ids: MetaCyc RXN-15003; BRENDA BR53259
- [amino-group carrier protein]-L-glutamate 6-kinase (EC 2.7.2.19): LysW-L-glutamate + ATP <=> LysW-L-glutamyl 5-phosphate + ADP
   note: natural substrates, protein
   ids: MetaCyc RXN-15005; BRENDA BR53474
- argininosuccinate lyase (EC 4.3.2.1) [Homo sapiens ASL; Mus musculus Asl; Saccharomyces cerevisiae S288C ARG4; Escherichia coli K-12 argH; Arabidopsis thaliana At5g10920; Bacillus subtilis subsp. subtilis str. 168 argH]; adenylosuccinate lyase (EC 4.3.2.2) [Homo sapiens ADSL; Mus musculus Adsl; Saccharomyces cerevisiae S288C ADE13; Escherichia coli K-12 purB; Bacillus subtilis subsp. subtilis str. 168 purB]: 2-(Nomega-L-arginino)succinate = fumarate + L-arginine
   note: natural substrates
   ids: KEGG R01086; MetaCyc ARGSUCCINLYA-RXN; SABIO-RK 573; BRENDA BR3431
-  (EC 2.6.1); [amino-group carrier protein]-gamma-(L-ornithyl)-L-glutamate aminotransferase (EC 2.6.1.124): LysW-L-glutamate 5-semialdehyde + L-Glutamate <=> LysW-L-ornithine + 2-Oxoglutarate
   note: natural substrates, protein
   ids: MetaCyc RXN-15007
- ornithine carbamoyltransferase (EC 2.1.3.3) [Homo sapiens OTC; Mus musculus Otc; Saccharomyces cerevisiae S288C ARG3; Escherichia coli K-12 argI, argF; Arabidopsis thaliana OTC; Bacillus subtilis subsp. subtilis str. 168 argF]; putrescine carbamoyltransferase (EC 2.1.3.6); agmatine deiminase (EC 3.5.3.12) [Arabidopsis thaliana AIH]: carbamoyl phosphate + L-ornithine = phosphate + L-citrulline
   note: natural substrates
   ids: KEGG R01398; MetaCyc ORNCARBAMTRANSFER-RXN; SABIO-RK 98; BRENDA BR43950,BS140887
- [amino-group carrier protein]-5-phospho-L-glutamate reductase (EC 1.2.1.106): LysW-L-glutamyl 5-phosphate + NADPH + H+ <=> LysW-L-glutamate 5-semialdehyde + NADP+ + Orthophosphate
   note: natural substrates, protein
   ids: MetaCyc RXN-15006; BRENDA BR53214
Gene names in square brackets are Swiss-Prot proteins with that EC number.